Caption: Noradrenaline synthesis pathway, distribution of pre and postsynaptic adrenoreceptors, and available noradrenergic agonist and antagonists used in animal and human studies. Agonists are depicted by a plus symbol and dark green arrows, whilst antagonists are depicted by the letter ‘X’ and orange arrows. Drugs used in human studies and clinical trials are marked with an asterisk. Noradrenaline synthesis pathway: noradrenaline is synthesized from tyrosine, which is initially converted to l-DOPA through the action of tyrosine hydroxylase (TH); l-DOPA is further converted to dopamine by aromatic l-amino acid decarboxylase (AADC), before finally being converted to noradrenaline through the action of dopamine β-monooxygenase (DA-C; also known as dopamine β-hydroxylase). Noradrenaline is recycled through the norepinephrine transporter (NET) and degraded by monoamine oxidase (MOA), to the principal end product vanillylmandelic acid or a conjugated form of 3-methoxy-4-hydroxyphenylglycol (MHPG). Methylphenidate = mixed noradrenaline and dopamine reuptake inhibitor.
Paper: The role of noradrenaline in cognition and cognitive disorders. Negin Holland, et al. Brain. 2021 Aug;144(8):2243-2256. PMC8418349, F2
Pathway figure: Noradrenaline in cognition and cognitive disorders
